# MPHOSPH10
Type: protein
Organism: Homo sapiens
Identifier: O00566
Protein name: U3 small nucleolar ribonucleoprotein protein MPP10

Targets:
MPHOSPH10 up-regulates the activity of IMP3 by binding. PMID 28813493
MPHOSPH10 up-regulates the activity of IMP4 by binding. PMID 28813493
MPHOSPH10 up-regulates the activity of RPS5 by binding. PMID 28813493
MPHOSPH10 up-regulates the activity of UTP3 by binding. PMID 28813493